GW 7647
Homo sapiens, Comparative Toxicogenomics Database, MeSH C453899

GW 7647 results in increased expression of mRNA:
- ACAA1, ACAA2, ACADM, ACADS, ACADVL, ACOT1, ACOT12, ACOT4, ACOX1, ACOX2, ACSL3, ACSL4, ACSL5, AGPAT1, AGPAT2, APOA5, CD36, COX10, CPT2, CYP4A11, DGAT2, DHDDS, ECH1, ECHS1, EHHADH, ELOVL1, ELOVL5, FABP1, FNTA, GPAT3, HADH, HADHA, HADHB, MECR, PCK1, PLIN2, SCD, SLC25A20, SLC27A2 (PMID 30611723)
- ABCB1, AVPR1A, GNG12, GPX3, MID1, PLA1A, SEC16B, SPNS2 (PMID 31628012)
- FABP4, FASN, HMGCS2, INSIG1, LPL, PDK4 (PMID 31437187)
- APOA1, CYP2B6 (PMID 31676336)
- CPT1A, FGF21 (PMID 27226639)
- FA2H (PMID 23535410)

GW 7647 results in decreased expression of mRNA:
- ADH4, CPT1A, CYP2B6, CYP7A1 (PMID 38117326)
- APOC4, IL6, NR0B2, NR1H4 (PMID 30611723)
- GSTA1, PTPRK (PMID 31628012)

GW 7647 results in increased activity of protein:
- PPARD, PPARG (PMID 20143881)
- DIO2 (PMID 19036883)
- PPARA (PMID 18003597)

GW 7647 results in increased expression of protein:
- APOA1 (PMID 19445040)

GW 7647 binds to protein:
- PPARA (PMID 32407875)

Interactions in context:
- [GW 7647 co-treated with Oleic Acid] results in increased expression of ACAA1 mRNA (PMID 30611723)
- [GW 7647 co-treated with Oleic Acid] results in increased expression of ACAA2 mRNA (PMID 30611723)
- [GW 7647 co-treated with Oleic Acid] results in decreased expression of ACADL mRNA (PMID 30611723)
- [GW 7647 co-treated with Oleic Acid] results in increased expression of ACADS mRNA (PMID 30611723)
- [GW 7647 co-treated with Oleic Acid] results in increased expression of ACADVL mRNA (PMID 30611723)
- [GW 7647 co-treated with Oleic Acid] results in increased expression of ACOT12 mRNA (PMID 30611723)
- [GW 7647 co-treated with Oleic Acid] results in increased expression of ACOT4 mRNA (PMID 30611723)
- [GW 7647 co-treated with Oleic Acid] results in increased expression of ACOX1 mRNA (PMID 30611723)
- [GW 7647 co-treated with Oleic Acid] results in decreased expression of ACOX2 mRNA (PMID 30611723)
- [GW 7647 co-treated with Oleic Acid] results in increased expression of ACSL4 mRNA (PMID 30611723)
- [GW 7647 co-treated with Oleic Acid] results in increased expression of ACSL5 mRNA (PMID 30611723)
- [GW 7647 co-treated with Oleic Acid] results in increased expression of AGPAT2 mRNA (PMID 30611723)
- [GW 7647 co-treated with Oleic Acid] results in increased expression of APOA5 mRNA (PMID 30611723)
- [GW 7647 co-treated with Oleic Acid] results in decreased expression of APOB mRNA (PMID 30611723)
- [GW 7647 co-treated with Oleic Acid] results in decreased expression of APOC4 mRNA (PMID 30611723)
- [GW 7647 co-treated with Oleic Acid] results in decreased expression of APOE mRNA (PMID 30611723)
- GW 7647 inhibits the reaction [IFNG results in increased expression of CCL2 mRNA] (PMID 21268089)
- [GW 7647 co-treated with Oleic Acid] results in increased expression of CD36 mRNA (PMID 30611723)
- [GW 7647 co-treated with Oleic Acid] results in increased expression of CPT1A mRNA (PMID 30611723)
- [GW 7647 co-treated with Oleic Acid] results in increased expression of CPT2 mRNA (PMID 30611723)
- [GW 7647 co-treated with Oleic Acid] results in decreased expression of CYP2B6 mRNA (PMID 30611723)
- [GW 7647 co-treated with Oleic Acid] results in increased expression of CYP4A11 mRNA (PMID 30611723)
- [GW 7647 co-treated with Oleic Acid] results in increased expression of DHDDS mRNA (PMID 30611723)
- PPARG protein promotes the reaction [GW 7647 results in increased activity of DIO2 protein] (PMID 19036883)
- [GW 7647 co-treated with Oleic Acid] results in increased expression of FABP1 mRNA (PMID 30611723)
- [GW 7647 co-treated with Oleic Acid] results in increased expression of FASN mRNA (PMID 30611723)
- indolo(3,2-b)carbazole inhibits the reaction [GW 7647 results in increased expression of FGF21 mRNA] (PMID 27226639)
- [GW 7647 co-treated with Oleic Acid] results in increased expression of GPAT3 mRNA (PMID 30611723)
- [GW 7647 co-treated with Oleic Acid] results in increased expression of HADHA mRNA (PMID 30611723)
- GW 7647 promotes the reaction [Oleic Acid results in increased expression of HADHA mRNA] (PMID 30611723)
- [GW 7647 co-treated with Oleic Acid] results in increased expression of HADHB mRNA (PMID 30611723)
- GW 7647 promotes the reaction [Oleic Acid results in increased expression of HADHB mRNA] (PMID 30611723)
- Oleic Acid promotes the reaction [GW 7647 results in increased expression of HADHB mRNA] (PMID 30611723)
- [GW 7647 co-treated with Oleic Acid] results in increased expression of HMGCR mRNA (PMID 30611723)
- GW 7647 inhibits the reaction [lipopolysaccharide, Escherichia coli O111 B4 results in increased expression of IL12B protein] (PMID 28673093)
- [GW 7647 co-treated with Oleic Acid] results in decreased expression of IL6 mRNA (PMID 30611723)
- GW 7647 promotes the reaction [INS protein results in increased uptake of Deoxyglucose] (PMID 21324916)
- [GW 7647 co-treated with Oleic Acid] results in decreased expression of MLXIPL mRNA (PMID 30611723)
- [GW 7647 co-treated with Oleic Acid] results in decreased expression of MTTP mRNA (PMID 30611723)
- [GW 7647 co-treated with Oleic Acid] results in decreased expression of NR0B2 mRNA (PMID 30611723)
- [GW 7647 co-treated with Oleic Acid] results in decreased expression of NR1I3 mRNA (PMID 30611723)
- [GW 7647 co-treated with Oleic Acid] results in increased expression of PCK1 mRNA (PMID 30611723)
- [GW 7647 co-treated with Oleic Acid] results in decreased expression of PECR mRNA (PMID 30611723)
- [GW 7647 co-treated with Oleic Acid] results in increased expression of PLIN2 mRNA (PMID 30611723)
- [GW 7647 co-treated with Oleic Acid] results in decreased expression of PLPP6 mRNA (PMID 30611723)
- Acetaldehyde inhibits the reaction [GW 7647 results in increased activity of PPARA protein] (PMID 18003597)
- Ethanol inhibits the reaction [GW 7647 results in increased activity of PPARA protein] (PMID 18003597)
- GW 7647 binds to and results in increased activity of PPARA protein (PMID 18393431, 19445040, 20307981)
- norathyriol inhibits the reaction [GW 7647 results in increased activity of PPARA protein] (PMID 18393431)
- Quercetin inhibits the reaction [GW 7647 results in increased activity of PPARA protein] (PMID 18393431)
- GW 7647 binds to and results in increased activity of PPARG protein (PMID 19036883)
- [GW 7647 co-treated with Oleic Acid] results in decreased expression of SCD mRNA (PMID 30611723)
- [GW 7647 co-treated with Oleic Acid] results in decreased expression of SCD5 mRNA (PMID 30611723)
- [GW 7647 co-treated with Oleic Acid] results in increased expression of SLC25A20 mRNA (PMID 30611723)
- [GW 7647 co-treated with Oleic Acid] results in decreased expression of SLC27A1 mRNA (PMID 30611723)
- [GW 7647 co-treated with Oleic Acid] results in increased expression of SLC27A2 mRNA (PMID 30611723)
- [GW 7647 co-treated with Oleic Acid] results in decreased expression of SREBF1 mRNA (PMID 30611723)
